Ortholog: homeobox protein DLX2
KEGG ortholog K18488
Symbol: DLX2

[Functional classification]
* KEGG Orthology (KO) > Brite Hierarchies > Protein families: genetic information processing > Transcription factors
* Transcription factors > Eukaryotic type > Helix-turn-helix > Homeo domain ANTP: NKL

[Genes in model organisms]
* Homo sapiens (human): DLX2
* Mus musculus (house mouse): Dlx2
* Drosophila melanogaster (fruit fly): Dll
* Rattus norvegicus (rat): Dlx2
* Danio rerio (zebrafish): dlx2b, dlx2a

[References]
* McGuinness T et al. Sequence, organization, and transcription of the Dlx-1 and Dlx-2 locus. Genomics 35:473-85 (1996) PMID:8812481
